Integration of non-genomic signaling and canonical signaling of androgen receptor (AR)
Non-Genomic Actions of the Androgen Receptor in Prostate Cancer. Jacky K. Leung, et al. Front Endocrinol (Lausanne). 2017;8:2. PMC5239799, Figure 1

Integration of non-genomic signaling and canonical signaling of androgen receptor (AR). In the presence of low androgen levels (picomolar concentrations), AR interactions with Src kinase and p85α regulatory subunit of phosphoinositide 3-kinase activates mitogen-activated protein kinase (MAPK) and Akt pathways to enhance cell proliferation and survival in a non-genomic fashion. In the presence of high androgen levels (nanomolar concentrations), AR is activated in a canonical pathway to regulate the expression of target genes. Activation of MAPK and Akt by non-genomic signaling also enhances genomic AR signals by phosphorylating the AR or transcriptional coactivators.

Automatic matches of the figure's words to Homo sapiens gene names (unchecked): SRC, AR, ELK1, BAD
